Left side:
- coelenterazine h [Renilla luciferin]: CHEBI:16531; formula C26H21N3O2, charge 0; SMILES O=c1c(Cc2ccccc2)nc2c(Cc3ccccc3)[nH]c(-c3ccc(O)cc3)cn1-2
- O2 [dioxygen]: CHEBI:15379; formula O2, charge 0; SMILES O=O
Right side:
- coelenterazine h dioxetanone: CHEBI:138063; formula C26H21N3O4, charge 0; SMILES O=C1OOC1(Cc1ccccc1)Nc1ncc(-c2ccc(O)cc2)nc1Cc1ccccc1
Reaction SMILES (left to right): O=C1C(CC2=CC=CC=C2)=N/C2=C(\CC3=CC=CC=C3)N/C(C3=CC=C(O)C=C3)=C\N12.O=O>>O=C1OOC1(CC1=CC=CC=C1)NC1=C(CC2=CC=CC=C2)N=C(C2=CC=C(O)C=C2)C=N1
Status: approved, chemically balanced.

Literature: PMID:236561, PMID:237531, PMID:17980388, PMID:33174, PMID:1674607, PMID:4149963, PMID:4154104

These participants make up RHEA:54120: coelenterazine h + O2 = coelenterazine h dioxetanone
Cross-references: MetaCyc RXN-18875
Comment: RHEA:54120 part of RHEA:14765
